# NRN1
Type: protein
Organism: Homo sapiens
Identifier: Q9NPD7
Protein name: Neuritin

Curated causal relations that act on it:
1. GDNF (Glial cell line-derived neurotrophic factor) increases the expression of NRN1 by transcriptional regulation (indirect).
  Evidence (PMID 15212950; Rattus norvegicus, neural stem cell): We characterize the network of 43 genes induced by GDNF overproduction of neuronal progenitor cells (ST14A), which mainly regulate migration and differentiation of neuronal progenitor cells.Laminin, Mpl3, Alcam, Bin1, Id1, Id2, Id3, neuregulin1, the ephrinB2-receptor, neuritin, focal adhesion kinase (FAK), Tc10, Pdpk1, clusterin, GTP-cyclooxygenase1, and follistatin are genes up-regulated by GDNF overexpression.